Organism: Escherichia coli K-12 MG1655
General function: transport
Specific function: Part of the ecpRABCDE operon, which encodes the E.coli common pilus (ECP). ECP is found in both commensal and pathogenic strains and plays a dual role in early-stage biofilm development and host cell recognition (By similarity).

Gene Ontology
Function: transport

Protein: Probable outer membrane usher protein EcpC (ecpC, b0291, UniProt P77802)